A lipid-related gene of Arabidopsis thaliana (LIPID MAPS Proteome Database).

Similarity: Belongs to the beta-ketoacyl-ACP synthases family.
GO function: transferase activity, transferring acyl groups other than amino-acyl groups (IEA)
GO process: fatty acid biosynthetic process (IEA)
Domains: 3-oxoacyl-[acyl-carrier-protein] synthase 2; Beta-ketoacyl synthase, C-terminal; Beta-ketoacyl synthase, N-terminal; Beta-ketoacyl synthase, active site; Thiolase-like; Thiolase-like, subgroup

Together, these records describe KAS I, beta-ketoacyl-[acyl carrier protein] synthase I (Arabidopsis thaliana).